Relations of Homo sapiens SETD1A in Comparative Toxicogenomics Database, through Pathway Commons

SETD1A is affected by 17beta-estradiol [PMID 32030086]; 5-aza-2'-deoxycytidine [PMID 23300844]; Delta(9)-tetrahydrocannabinol [PMID 29691375]; FR900359 [PMID 37730182]; Resveratrol [PMID 23557933]; all-trans-retinoic acid [PMID 33167477]; atrazine [PMID 22378314]; benzo[a]pyrene [PMID 27901495]; benzophenanthridine [PMID 23117580]; bisphenol A [PMID 15223131, 28765096, 30303745, 32030086]; butanal [PMID 26079696]; cadmium atom [PMID 35301059]; caffeine [PMID 35688186]; cisplatin [PMID 23300844, 27594783]; coumarin [PMID 35688186]; cyclosporin A [PMID 27989131]; desferrioxamine B [PMID 23483119]; dicrotophos [PMID 28302478]; diuron [PMID 35967413]; ethanol [PMID 35149083]; ozone [PMID 35430440]; ribonucleotide; sodium arsenite [PMID 32844245]; sunitinib [PMID 31533062]; valproic acid [PMID 29154799].
SETD1A is affected by zoledronic acid [PMID 20977926].